Transcriptome and iTRAQ-Based Proteome Reveal the Molecular Mechanism of Intestinal Injury Induced by Weaning Ewe's Milk in Lambs
Transcriptome and iTRAQ-Based Proteome Reveal the Molecular Mechanism of Intestinal Injury Induced by Weaning Ewe's Milk in Lambs. Lulu Han, et al. Front Vet Sci. 2022;9:809188. PMC9082421, F4

The Kyoto Encyclopedia of Genes and Genomes (KEGG) enrichment analysis of the DEGs between the AR and ER groups. The big circle showed the metabolic pathway; the small circle showed the genes; the different colors represented different pathways, respectively.

Possible Homo sapiens genes, matched automatically to the figure's text: CD22, ANPEP, CR2, MS4A1, TFRC, SLC48A1, RDH12, AOX1, SCD, ACSL5, FABP1, CYP1A1, EHHADH, PLIN2, OLR1, DBI
